10-Deacetyl-2-debenzoylbaccatin III (cpd08697) in ModelSEED biochemistry

formula C22H32O9, charge 0, mass 440.0; SMILES CC(=O)O[C@@]12CO[C@@H]1C[C@H](O)[C@@]1(C)C(=O)[C@H](O)C3=C(C)[C@@H](O)C[C@@](O)([C@@H](O)[C@H]21)C3(C)C; InChIKey LHXBWTCSJBQSGI-QOBCYHTASA-N

Synonyms: 5beta,20-epoxy-1,2alpha,7beta,10beta,13alpha-pentahydroxy-9-oxotax-11-en-4alpha-yl acetate

KEGG C11899; MetaCyc 10-DEACETYL-2-DEBENZOYLBACCATIN-III; ChEBI 32897

Formed in:
- Taxa-4(20),11(12)-dien-5alpha,13alpha-diol => 10-Deacetyl-2-debenzoylbaccatin III (rxn04191)
- 5alpha-Acetoxytaxa-4(20),11(12)-dien-10beta-ol => 10-Deacetyl-2-debenzoylbaccatin III (rxn04192)
- 10beta,14beta-dihydroxytaxa-4(20),11-dien-5alpha-yl acetate => 10-Deacetyl-2-debenzoylbaccatin III (rxn39687)
Consumed in:
- Benzoyl-CoA + 10-Deacetyl-2-debenzoylbaccatin III <=> CoA + 10-Deacetylbaccatin III (rxn04183, EC 2.3.1.166)